Pathway figure: Mechanistic model for ATF3-mediated negative regulation of antiviral and autophagy pathways in the absence of type I IFN
Paper: ATF3 negatively regulates cellular antiviral signaling and autophagy in the absence of type I interferons. Vikas Sood, et al. Sci Rep. 2017;7:8789. PMC5562757, F9
Automatic matches of the figure's words to Homo sapiens gene names (unchecked): ATF3, STAT1, STAT2, IRF9, ISG15, ATG5

Caption: Mechanistic model for ATF3-mediated negative regulation of antiviral and autophagy pathways in the absence of type I IFN. Shown above are the antiviral and autophagy pathways that are triggered following the virus infection of a mammalian cell. Our study shows that ATF3 induced during JEV infection can bind to the promoter region of Stat1, Irf9, Isg15 to suppress the antiviral signaling. We also show ATF3 binding to Atg5 promoter, thereby suppressing the cellular antiviral pathway. The ATF3, thus, negatively regulates the cellular antiviral signaling and autophagy pathway in the absence of type I IFN.
